Pathway figure: Impact of an Adapted Physical Activity Program on Bone Turnover, Physical Performance and Fear of Falling in Osteoporotic Women with Vertebral Fractures: A Quasi-Experimental Pilot Study
Paper: The Impact of an Adapted Physical Activity Program on Bone Turnover, Physical Performance and Fear of Falling in Osteoporotic Women with Vertebral Fractures: A Quasi-Experimental Pilot Study. Francesca Maffei, et al. Biomedicines. 2022 Oct;10(10):2467. PMC9598604, F1
Candidate Homo sapiens genes, from OCR of the figure and alias matching: PTH, MSC, IL6, IL1B, IL10

Caption: Physical exercise affects bone metabolism through various molecular and cellular pathways: stimulating the expression of some hormones; triggering the Wnt signaling pathway; activating the anti-inflammatory response. (GH: grow hormone; IL: interluchine; MSC: mesenchymal stem cell; OPG: osteoprotegerin; PTH: parathyroid hormone; RANK: receptor activator of nuclear factor Kappa-B; TNF-α: tumor necrosis factor-α).
